Arf6: innate immunity interactions
Curated in InnateDB. Organism: Mus musculus.

Eed interacts with Arf6 (physical association). coimmunoprecipitation, stem cell, embryo, PMID 24457600; affinity chromatography technology, PMID 24457600